SynGO synapse annotation of Sema4c
Organism: Mus musculus
Type: Gene Ontology causal activity model
Rationale: Figure 4: In vitro analysis showing the interaction of PDZ domains of PSD95 (DLG4) with Sema4C. In cerebral cortex, these proteins also coimmunoprecipitate (Fig. 7a). Figure 6: Sema4C and PSD95 (DLG4) are enriched in PSD biochemical fractions prepared from cerebral cortex tissue. Figure 7c: confocal imaging of immunofluorescence labeling for Sema4C and PSD-95 (DLG4) in cultured cortical neurons showed co-localization in synaptic puncta. Based on the known transmembrane topology of this protein, "integral component of ... membrane" term was selected.. Experimental description: M&M: "Synaptosomal membrane and PSD (PSD1 and 2) fractions were prepared from the cerebral cortex of adult mice as previously described (26, 30) with minor modifications." antibody: "Antibodies to S4C were raised in rabbits against the product of pGEX5X1 S4Ccd, which is the C-terminal cytoplasmic domain of S4C. "

Annotated activities:
1. activity of Sema4c [cell fractionation, cell-based assay, confocal microscopy, immunodetection assay, qualitative western immunoblotting: PMID 11134026]
   occurs in: postsynaptic density membrane (part of glutamatergic synapse (part of cerebral cortex)) [PMID 11134026]

Gene products: Sema4c